MNXR171160: reaction in the MetaNetX namespace

Reaction: glyoxylate + (9Z,12Z,15Z)-octadecatrienamide = N-(9Z,12Z,15Z)-octadecatrienoyl-(2S)-hydroxyglycine
Mass and charge balanced.
Compounds:
- glyoxylate (MNXM69; chebi:36655), C2HO3, charge -1, SMILES O=CC(=O)[O-]
- (9Z,12Z,15Z)-octadecatrienamide (MNXM746796; chebi:142684), C18H31NO, charge 0, SMILES CC/C=C\C/C=C\C/C=C\CCCCCCCC(N)=O
- N-(9Z,12Z,15Z)-octadecatrienoyl-(2S)-hydroxyglycine (MNXM746804; chebi:142697), C20H32NO4, charge -1, SMILES CC/C=C\C/C=C\C/C=C\CCCCCCCC(=O)N[C@@H](O)C(=O)[O-]

The same reaction in each source database:
- Rhea 58644: N-(9Z,12Z,15Z)-octadecatrienoyl-(2S)-hydroxyglycine = (9Z,12Z,15Z)-octadecatrienamide + glyoxylate
